Regulon: glxR regulon
Species: Corynebacterium glutamicum ATCC 13032
Database: Abasy Atlas
Regulator gene: cg0350

Activated targets (43):
- rsmA (cg1038), dimethyladenosine transferase: weak evidence
- rpf2 (cg1037), hypothetical protein: strong evidence
- ldh (cg3219), L-lactate dehydrogenase: weak evidence
- whcE (cg0878), hypothetical protein: weak evidence
- pstB (cg2843), phosphate transporter ATP-binding protein: strong evidence
- cg2824, SAM-dependent methyltransferase: strong evidence
- ctaF (cg2408), hypothetical protein: weak evidence
- ctaD (cg2780), cytochrome C oxidase polypeptide subunit: weak evidence
- ctaE (cg2406), cytochrome c oxidase subunit 3: weak evidence
- ctaC (cg2409), cytochrome C oxidase chain II: weak evidence
- cg1735: weak evidence
- cg1041, pyridoxal/pyridoxine/pyridoxamine kinase: weak evidence
- pfkA (cg1409), 6-phosphofructokinase: weak evidence
- rpf1 (cg0936), RPF protein precursor: weak evidence
- cg2840, butyryl-COA:acetate coenzyme A transferase: weak evidence
- cg2846, ABC-type phosphate transport system, component: strong evidence
- cg2844, ABC-type phosphate transport system, permease component: strong evidence
- cg1656, NADH dehydrogenase: weak evidence
- nlpC (cg2402), NPL/P60 family protein: weak evidence
- ramA (cg2831), LuxR family transcriptional regulator: strong evidence
- cg2743, fatty acid synthase: weak evidence
- ispE (cg1039), 4-diphosphocytidyl-2-C-methyl-D-erythritol kinase: weak evidence
- gltB (cg0229), glutamine 2-oxoglutarate aminotransferase large SU: weak evidence
- cg1767, ABC-type multidrug transport system, ATPase component: weak evidence
- cg1040, ABC transporter ATPase: weak evidence
- cg1344, nitrate reductase 2, alpha subunit: strong evidence
- cg1345, nitrate/nitrite transporter: strong evidence
- cg0948, phosphoserine aminotransferase: weak evidence
- cg2361, cell division initiation protein-antigen 84-like protein: weak evidence
- mptB (cg1766), hypothetical protein: weak evidence
- cg0879, membrane protein: weak evidence
- cg3382: weak evidence
- cg1342, nitrate reductase delta chain: strong evidence
- narI (cg1341), respiratory nitrate reductase 2 gamma chain: strong evidence
- narH (cg1343), respiratory nitrate reductase oxidoreduct: strong evidence
- qcrC (cg2405), cytochrome C1: weak evidence
- qcrA (cg2404), Rieske iron-sulfur protein: weak evidence
- cg1768, ABC-type multidrug transport system, permease component: weak evidence
- cg1769, cytochrome oxidase assembly protein: weak evidence
- cg2410, glutamine-dependent amidotransferase involved in formation of cell wall and L-glutamate biosynthesis: weak evidence
- cg2845, ABC-type phosphate transport system, permease component: strong evidence
- qcrB (cg2403), cytochrome b, membrane protein: weak evidence
- gltD (cg0230), glutamate synthase subunit beta: weak evidence

Repressed targets (146):
- cg1139, allophanate hydrolase subunit 2: weak evidence
- cg0791, pyruvate carboxylase: weak evidence
- whcA (cg0337), regulatory protein (WHIB-related protein): weak evidence
- pta (cg3048), phosphotransacetylase: weak evidence
- gdh (cg2280), glutamate dehydrogenase: weak evidence
- acnR (cg1738), TETR family transcriptional regulator: strong evidence
- cg2637, benzoate 1,2-dioxygenase subunit alpha: weak evidence
- cg3250, hypothetical protein: weak evidence
- cg3251, hypothetical protein: weak evidence
- fumC (cg1145), fumarate hydratase: strong evidence
- cg0199, aldehyde dehydrogenase: strong evidence
- prpB1 (cg0797), methylisocitric acid lyase: weak evidence
- prpB2 (cg0760), methylisocitric acid lyase: strong evidence
- gluD (cg2139), glutamate permease: weak evidence
- gluB (cg2137), glutamate binding protein: weak evidence
- gluC (cg2138), glutamate permease: weak evidence
- cg0446, succinate dehydrogenase flavoprotein subunit: strong evidence
- cg0447, succinate dehydrogenase/fumarate reductase iron-sulfur subunit: strong evidence
- cg0448, hypothetical protein: weak evidence
- cg1142: weak evidence
- cg1143: weak evidence
- cg1140: weak evidence
- cg1141, LamB/YcsF family protein: weak evidence
- cg1144: weak evidence
- ptsI (cg2117), phosphoenolpyruvate:sugar phosphotransferase system ENZYMEI: weak evidence
- ptsM (cg1537), glucose-specific enzyme II BC component of PTS: weak evidence
- cg3126, hypothetical protein: weak evidence
- pfkB (cg2119), 1-phosphofructokinase: weak evidence
- cg1436, acetolactate synthase 3 regulatory subunit: weak evidence
- cg3127, hypothetical protein: weak evidence
- cg3125: weak evidence
- cg1309, 3-(3-hydroxyphenyl)propionate hydroxylase: weak evidence
- prpC2 (cg0762), citrate synthase: strong evidence
- prpC1 (cg0798), citrate synthase: weak evidence
- cg0347, acyl dehydratase: weak evidence
- cg0346, glutaryl-CoA dehydrogenase: weak evidence
- cg0345, metal-dependent hydrolase of the TIM-barrel fold: weak evidence
- cg0344, 3-oxoacyl-ACP reductase: weak evidence
- cg0836: strong evidence
- fruR (cg2118), sugar metabolism transcriptional regulator: weak evidence
- benK3 (cg1225), benzoate transport transmembrane protein: weak evidence
- cg2617, vanillate O-demethylase: weak evidence
- cg2616, vanillate O-demethylase oxygenase: weak evidence
- cg2610, ABC-type dipeptide/oligopeptide/nickel transport system, component: strong evidence
- birA (cg0814), biotin--protein ligase: weak evidence
- cg2618, vanillate transporter VanK: weak evidence
- cg1226, 4-hydroxybenzoate 3-monooxygenase: weak evidence
- cg0968, ATP-dependent helicase: strong evidence
- ald (cg3096), aldehyde dehydrogenase: weak evidence
- cg1307: strong evidence
- cg2120, sugar specific PTS system, fructose/mannitol-specific transport protein: weak evidence
- cg1086: weak evidence
- genR (cg3352), hypothetical protein: strong evidence
- genK (cg3353), benzoate transport protein: strong evidence
- amtB (cg2261), low affinity ammonium uptake protein: weak evidence
- ramB (cg0444), MerR family transcriptional regulator: strong evidence
- urtB (cg1062), branched chain amino acid ABC transporter permease: weak evidence
- catA1 (cg2636), catechol 1,2-dioxygenase: weak evidence
- pcaH (cg2631), protocatechuate dioxygenase beta subunit: weak evidence
- pcaG (cg2630), protocatechuate dioxygenase alpha subunit: weak evidence
- acn (cg1737), aconitate hydratase: strong evidence
- pcaC (cg2628), hypothetical protein: weak evidence
- cg0246, glycosyl transferase: weak evidence
- cg0247, hypothetical protein: weak evidence
- cg1311, catechol 1,2-dioxygenase: weak evidence
- cg1310, maleylacetate reductase: weak evidence
- cg1314, proline transport system: weak evidence
- cg0088, citrate transporter: strong evidence
- cg3227, L-lactate dehydrogenase: weak evidence
- cg3221, HAD superfamily hydrolase: weak evidence
- glcB (cg2559), malate synthase G: strong evidence
- ppc (cg1787), phosphoenolpyruvate carboxylase: weak evidence
- cg0957, fatty acid synthase: weak evidence
- cg0951, acetyl-coenzyme A carboxylase carboxyl transferase: weak evidence
- pgk (cg1790), phosphoglycerate kinase: weak evidence
- cg3351, gentisate 1,2-dioxygenase oxidoreductase: strong evidence
- cg3350, bifunctional enzyme 2-hydroxyhepta-2,4-diene-1,7-dioate isomerase/5-carboxymethyl-2-oxo-hex-3-ene-1,7-dioate decarboxylase: strong evidence
- cg1840: weak evidence
- cg3354, aromatic-ring hydroxylase (flavoprotein monooxygenase): strong evidence
- urtA (cg1061), ABC-type branched-chain amino acid transport systems, component: weak evidence
- cg0198, hypothetical protein: strong evidence
- dtsR1 (cg0812), acetyl/propionyl-COA carboxylase subunit beta: weak evidence
- cg1568, sn-glycerol-3-phosphate transport system permease: weak evidence
- cg1569, sn-glycerol-3-phosphate transport system permease: weak evidence
- urtC (cg1064), branched chain amino acid ABC transporter permease: weak evidence
- cg3195: strong evidence
- gntP (cg3216), gluconate permease: strong evidence
- gntV (cg2732), gluconokinase: strong evidence
- arnR (cg1340), hypothetical protein: strong evidence
- tpiA (cg1789), triosephosphate isomerase: weak evidence
- cg0875, hypothetical protein: strong evidence
- gat (cg1739), glutamine amidotransferase: strong evidence
- cg1065, ABC-type branched-chain amino acid transport systems, ATPase component: weak evidence
- cg1066, ABC-type branched-chain amino acid transport systems, ATPase component: weak evidence
- pckG (cg3169), phosphoenolpyruvate carboxykinase: strong evidence
- cg2640, 1,6-dihydroxycyclohexa-2,4-diene-1-carboxylate dehydrogenase: weak evidence
- cg2642, benzoate transport protein: weak evidence
- cg2643, benzoate membrane transport protein: weak evidence
- cg1571, ABC-type sugar transport systems, ATPase component: weak evidence
- cg1570, sn-glycerol-3-phosphate-binding protein: weak evidence
- iolG (cg0204), oxidoreductase myo-inositol 2-dehydrogena: strong evidence
- cg0197, ribokinase sugar kinase: strong evidence
- gluA (cg2136), glutamate uptake system ATP-binding protein: weak evidence
- cg0202, acetolactate synthase: strong evidence
- cg3349, mycothiol-dependent maleylpyruvate isomerase: strong evidence
- cg1956, single-stranded-DNA-specific exonuclease: weak evidence
- cg1595, universal stress protein UspA-like nucleotide-binding protein: weak evidence
- cg3388: weak evidence
- cg3389, dehydrogenase: strong evidence
- pcaB (cg2629), 3-carboxy-cis,cis-muconate cycloisomerase: weak evidence
- cg0205, myo-inositol catabolism protein: strong evidence
- sdhC (cg0445), succinate dehydrogenase Cd: strong evidence
- cg2966: weak evidence
- glnK (cg2260), nitrogen regulatory protein PII: weak evidence
- prpD2 (cg0759), propionate catabolism protein prpD: strong evidence
- prpD1 (cg0796), propionate catabolic protein PRPD: weak evidence
- pheR (cg2965), AraC family transcriptional regulator: weak evidence
- aceA (cg2560), isocitrate lyase: strong evidence
- glnD (cg2258), PII uridylyl-transferase: weak evidence
- benC (cg2639), benzoate 1,2-dioxygenase ferredoxin reductase subunit: weak evidence
- cg3170: weak evidence
- cg1753, ABC transporter ATPase: weak evidence
- ackA (cg3047), acetate kinase: weak evidence
- cg3390, hypothetical protein: strong evidence
- cg2953, benzaldehyde dehydrogenase: weak evidence
- benB (cg2638), benzoate dioxygenase small subunit: weak evidence
- cg0961, hypothetical protein: weak evidence
- glxR (cg0350), CRP/FNR family transcriptional regulator: strong evidence
- gltA (cg0949), type II citrate synthase: strong evidence
- cg3220, hypothetical protein: weak evidence
- cg2708, ABC-type sugar transport system, ATPase component: weak evidence
- gap (cg1791), glyceraldehyde-3-phosphate dehydrogenase: strong evidence
- coaA (cg1132), pantothenate kinase: weak evidence
- ilvC (cg1437), ketol-acid reductoisomerase: weak evidence
- ilvB (cg1435), acetolactate synthase 1 catalytic subunit: weak evidence
- cg3226, major facilitator superfamily permease: weak evidence
- cg0567, succinate-semialdehyde dehydrogenase (NADP+): strong evidence
- cg0566, 4-aminobutyrate aminotransferase: strong evidence
- cg0568: strong evidence
- sucC (cg2837), succinyl-CoA synthetase subunit beta: strong evidence
- sucD (cg2836), succinyl-CoA synthetase subunit alpha: weak evidence
- cg2781, ribonucleotide-diphosphate reductase subunit beta: weak evidence
- cg0203, hypothetical protein: strong evidence
- cg0201, hypothetical protein: strong evidence
- glnA (cg2429), glutamine synthetase I: weak evidence
- adhA (cg3107), Zn-dependent alcohol dehydrogenase: weak evidence
